MNXR134731: R06712

Reaction: 8-Demethyltetracenomycin C (MNXM1372393) = tetracenomycin B3 (MNXM3364)
Not balanced or not checked.
Compounds:
- 8-Demethyltetracenomycin C (MNXM1372393; seedM:cpd09132), C22H18O11, charge 0, SMILES COC(=O)C1=C(O)C=C2C=C3C(=O)[C@@]4(O)C(=O)C(OC)CC(=O)[C@@]4(O)C(=O)C3=C(O)C2=C1C
- tetracenomycin B3 (MNXM3364; chebi:32200), C21H14O8, charge 0, SMILES COC1=CC2=C(C(=O)C3=C(O)C4=C(C)C(C(=O)O)=C(O)C=C4C=C3C2=O)C(O)=C1

The same reaction in each source database:
- ModelSEED rxn04544 (R06712): Tetracenomycin B3 = 8-Demethyltetracenomycin C
